an N(2)-(1-hydroxy-2-oxoethyl)-guanosine in RNA (cpd42788) in ModelSEED biochemistry

Formed in:
- Glyoxal + a guanosine in RNA <=> an N(2)-(1-hydroxy-2-oxoethyl)-guanosine in RNA (rxn54262)
Consumed in:
- H2O + an N(2)-(1-hydroxy-2-oxoethyl)-guanosine in RNA <=> H+ + Glycolate + a guanosine in RNA (rxn54265)